MNXR115076: long-chain-alcohol O-fatty-acyltransferase

Reaction: CoA + a long-chain alcohol--long-chain acyl wax ester = a long-chain fatty alcohol + a long-chain fatty acyl-CoA
Not balanced or not checked.
Compounds:
- CoA (MNXM727276; chebi:57287), C21H32N7O16P3S, charge -4, SMILES CC(C)(COP(=O)([O-])OP(=O)([O-])OC[C@H]1O[C@@H](N2C=NC3=C2N=CN=C3N)[C@H](O)[C@@H]1OP(=O)([O-])[O-])[C@@H](O)C(=O)NCCC(=O)NCCS
- a long-chain alcohol--long-chain acyl wax ester (MNXM743910; metacycM:LC-alcohol-LC-acyl-ester), C26H50O2*2, charge 0, SMILES [*]CCCCCCCCCCCCCOC(=O)CCCCCCCCCCCC[*]
- a long-chain fatty alcohol (MNXM731259; metacycM:Long-chain-alcohols), C13H27O*, charge 0, SMILES [*]CCCCCCCCCCCCCO
- a long-chain fatty acyl-CoA (MNXM734221; metacycM:Long-Chain-Acyl-CoAs), C34H55N7O17P3S*, charge -4, SMILES [*]CCCCCCCCCCCCC(=O)SCCNC(=O)CCNC(=O)[C@H](O)C(C)(C)COP(=O)([O-])OP(=O)([O-])OC[C@H]1O[C@@H](N2C=NC3=C2N=CN=C3N)[C@H](O)[C@@H]1OP(=O)([O-])[O-]
EC numbers: 2.3.1.75 (long-chain-alcohol O-fatty-acyltransferase)

The same reaction in each source database:
- MetaCyc 2.3.1.75-RXN: a long-chain fatty acyl-CoA + a long-chain fatty alcohol => coenzyme A + a long-chain alcohol--long-chain acyl wax ester
